MNXR129441: prostaglandin-F synthase

Reaction: NADH + H(+) + 4-nitrobenzaldehyde = 4-nitrobenzyl alcohol + NAD(+)
Mass and charge balanced.
Compounds:
- NADH (MNXM10; chebi:57945), C21H27N7O14P2, charge -2, SMILES NC(=O)C1=CN([C@@H]2O[C@H](COP(=O)([O-])OP(=O)([O-])OC[C@H]3O[C@@H](N4C=NC5=C4N=CN=C5N)[C@H](O)[C@@H]3O)[C@@H](O)[C@H]2O)C=CC1
- H(+) (MNXM1; mnx:PROTON), H, charge 1, SMILES [H+]
- 4-nitrobenzaldehyde (MNXM8151; chebi:66926), C7H5NO3, charge 0, SMILES O=CC1=CC=C([N+](=O)[O-])C=C1
- 4-nitrobenzyl alcohol (MNXM8153; chebi:41214), C7H7NO3, charge 0, SMILES O=[N+]([O-])C1=CC=C(CO)C=C1
- NAD(+) (MNXM8; chebi:57540), C21H26N7O14P2, charge -1, SMILES NC(=O)C1=CC=C[N+]([C@@H]2O[C@H](COP(=O)([O-])OP(=O)([O-])OC[C@H]3O[C@@H](N4C=NC5=C4N=CN=C5N)[C@H](O)[C@@H]3O)[C@@H](O)[C@H]2O)=C1
EC numbers: 1.1.1.188 (prostaglandin-F synthase); 1.1.1.21 (aldose reductase); 1.1.1.213 (3alpha-hydroxysteroid dehydrogenase (Re-specific)); 1.1.1.50 (3alpha-hydroxysteroid 3-dehydrogenase (Si-specific)); 1.1.1.51 (3(or 17)beta-hydroxysteroid dehydrogenase); 1.1.1.n11 (succinic semialdehyde reductase)

The same reaction in each source database:
- SABIO-RK 10100: NADH + H+ + p-Nitrobenzaldehyde = NAD+ + p-Nitrobenzyl alcohol
